Caption: Synthesis of tritiated taxa-4(20),11(12)-dien-5α-yl-acetate-10β-ol (47).
Paper: The Early Stages of Taxol Biosynthesis: An Interim Report on the Synthesis and Identification of Early Pathway Metabolites. Jennifer Guerra-Bubb, et al. Nat Prod Rep. ;29(6):683-696. PMC3373433, S10
Pathway figure: Synthesis of tritiated taxa-4(20),11(12)-dien-5Alpha-yl-acetate-10Beta-ol (47)
